MNXR163533: glutathione transferase

Reaction: Hepatotoxins + glutathione = an S-substituted glutathione
Not balanced or not checked.
Compounds:
- Hepatotoxins (MNXM1096338; keggC:C21758)
- glutathione (MNXM490899; chebi:57925), C10H16N3O6S, charge -1, SMILES [NH3+][C@@H](CCC(=O)N[C@@H](CS)C(=O)NCC(=O)[O-])C(=O)[O-]
- an S-substituted glutathione (MNXM734335; chebi:90779), C10H15N3O6S*, charge -1, SMILES [*]SC[C@H](NC(=O)CC[C@H]([NH3+])C(=O)[O-])C(=O)NCC(=O)[O-]
EC numbers: 2.5.1.18 (glutathione transferase)

The same reaction in each source database:
- KEGG R11905: Hepatotoxins + Glutathione <=> R-S-Glutathione
